# MAP3K8
Type: protein
Organism: Homo sapiens
Identifier: P41279
Protein name: Mitogen-activated protein kinase kinase kinase 8

Targets:
1. MAP3K8 up-regulates the activity of ERK1/2 (protein family) (indirect). PMID 16484370
2. MAP3K8 up-regulates MAP2K1 by phosphorylation at Ser218, Ser244, Ser248, Ser222. PMID 15466476, PMID 8131746
3. MAP3K8 up-regulates MAP2K2 by phosphorylation at Ser226, Ser222. PMID 15466476
4. MAP3K8 up-regulates MAP2K4 by phosphorylation. PMID 22435554
5. MAP3K8 up-regulates the activity of MAP3K14 by phosphorylation at Thr559. PMID 9742107
6. MAP3K8 up-regulates MEK1/2 (protein family) by phosphorylation. PMID 8131746, PMID 15466476
7. MAP3K8 up-regulates the activity of PLCB3 by phosphorylation at Ser537. PMID 21868363
8. MAP3K8 up-regulates PLK1 by phosphorylation at Thr210. PMID 12207013